Cancer Stem Cells: From an Insight into the Basics to Recent Advances and Therapeutic Targeting
Cancer Stem Cells: From an Insight into the Basics to Recent Advances and Therapeutic Targeting. Shweta Bisht, et al. Stem Cells Int. 2022;2022:9653244. PMC9256444, F5

Signaling pathways involved in cancer stem cells. (a) The JAK/STAT pathway (extreme left): JAKs get activated when ligands bind to its receptor; JAK1 and JAK2 auto and transphosphorylate each other and also phosphorylate the tyrosine residues present in the cytoplasmic domain of the receptor. STATs upon phosphorylation by JAKs form dimers and are then translocated into the nucleus to initiate the transcription of the targeted genes. (b) The Hedgehog pathway (left): Hh, when secreted from the other cells, binds to PTCH and allows the activation (indicated by black arrows) of SMO. SMO protein complex secretes Gli1/2 and translocates it into the nucleus, leading to the transcription of Hh-associated genes (depicted by purple arrows). (c) The Notch pathway (right): the binding of the delta ligand to the other cell; two different enzymes responsible for two different cleavages are ADAM10 or TACE and a metalloprotease that catalyzes the S2 cleavage and hence producing a substrate for S3 cleavage via the γ-secretase complex. Due to proteolysis, it mediates the release of NCID, which upon translocation into the nucleus starts interacting with the DNA-binding CSL protein and MAML which further activate the transcription process of the targeted genes. (d) The Wnt pathway (extreme right): Wnt ligand binds to Fz, a receptor, and induces the phosphorylation of the coreceptors, LRP5/6, which further forms the docking site for AXIN. The binding of the ligand to the receptor signals Dvl to recruit AXIN 1 along with the other kinases CK1α and GSK3β to the membrane, which interrupts the destruction complex leading to impairment of the phosphorylation of β-catenin and results in its destruction. Accumulated β-catenin then translocates from the cytoplasm to the nucleus and functions as an activator of TCF/LEF-mediated transcription of Wnt target genes.

Text mining of the figure suggests these Homo sapiens genes: GLI1, GLI2, SMO, APC, LRP6, LRP5, CTNNB1, GSK3B
